Benzene (part 2 of 2)
Mus musculus, Comparative Toxicogenomics Database, MeSH D001554

- Deferoxamine inhibits the reaction [Benzene results in decreased expression of SLC7A11 mRNA] (PMID 35661779)
- Deferoxamine promotes the reaction [Benzene results in decreased expression of SLC7A11 protein] (PMID 35661779)
- ferrostatin-1 inhibits the reaction [Benzene results in decreased expression of SLC7A11 mRNA] (PMID 35661779)
- ferrostatin-1 inhibits the reaction [Benzene results in decreased expression of SLC7A11 protein] (PMID 35661779)
- TRP53 protein inhibits the reaction [Benzene results in increased expression of SMAD6] (PMID 15935813)
- tempol inhibits the reaction [Benzene results in increased expression of SOCS1 mRNA] (PMID 30346588)
- TRP53 protein affects the reaction [Benzene results in increased expression of SPTBN2 mRNA] (PMID 12928149)
- [Formaldehyde co-treated with Benzene co-treated with Toluene co-treated with Xylenes] results in decreased expression of TAC1 (PMID 22863854)
- [Benzene co-treated with Selenium] results in increased activity of TERT protein (PMID 19080380)
- [Deferoxamine co-treated with Benzene] results in increased expression of TFRC protein (PMID 35661779)
- ferrostatin-1 inhibits the reaction [Benzene results in increased expression of TFRC protein] (PMID 35661779)
- Benzene promotes the reaction [Lipopolysaccharides results in increased secretion of TNF protein] (PMID 1561635)
- shikonin inhibits the reaction [Benzene results in increased expression of TNF mRNA] (PMID 36306860)
- TRP53 gene mutant form results in increased susceptibility to Benzene (PMID 19478238)
- TRP53 protein affects the reaction [Benzene results in increased expression of TSC2 mRNA] (PMID 12928149)
- TRP53 protein affects the reaction [Benzene results in increased expression of WNT1 mRNA] (PMID 12928149)
- TRP53 protein affects the reaction [Benzene results in increased expression of ZMAT3 mRNA] (PMID 12928149)
- TRP53 protein affects the susceptibility to Benzene (PMID 19326098, 20018183)
- TRP53 protein promotes the reaction [Benzene results in increased expression of WNT1] (PMID 15935813)

Effects on cell and tissue processes:
- Benzene affects amino acid metabolic process, in Serum (PMID 38866309)
- [Benzene affects amino acid metabolic process] which results in decreased abundance of Isoleucine, in Serum (PMID 38866309)
- [Benzene affects amino acid metabolic process] which results in decreased abundance of Leucine, in Serum (PMID 38866309)
- IGF2BP1 protein inhibits the reaction [[Benzene affects amino acid metabolic process] which results in decreased abundance of Isoleucine], in Serum (PMID 38866309)
- Benzene results in increased apoptotic process, in Testis (PMID 36306860)
- Benzene affects ATP metabolic process, in Bone Marrow, Hematopoietic Stem Cells (PMID 35661779)
- Benzene affects ATP metabolic process, in Blood, Leukocytes, Mononuclear (PMID 35090963)
- [Benzene affects ATP metabolic process] which results in decreased abundance of Adenosine Triphosphate, in Bone Marrow, Hematopoietic Stem Cells (PMID 35661779)
- [Benzene affects ATP metabolic process] which results in decreased abundance of Adenosine Triphosphate, in Blood, Leukocytes, Mononuclear (PMID 35090963)
- ferrostatin-1 inhibits the reaction [[Benzene affects ATP metabolic process] which results in decreased abundance of Adenosine Triphosphate], in Bone Marrow, Hematopoietic Stem Cells (PMID 35661779)
- [Valproic Acid co-treated with coenzyme Q10] inhibits the reaction [[Benzene affects ATP metabolic process] which results in decreased abundance of Adenosine Triphosphate], in Blood, Leukocytes, Mononuclear (PMID 35090963)
- Benzene affects carnitine metabolic process, in Serum (PMID 38866309)
- [Benzene affects carnitine metabolic process] which results in decreased abundance of Acetylcarnitine, in Serum (PMID 38866309)
- [Benzene affects carnitine metabolic process] which results in decreased abundance of linoleoylcarnitine, in Serum (PMID 38866309)
- [Benzene affects carnitine metabolic process] which results in decreased abundance of octanoylcarnitine, in Serum (PMID 38866309)
- [Benzene affects carnitine metabolic process] which results in decreased abundance of Palmitoylcarnitine, in Serum (PMID 38866309)
- IGF2BP1 protein inhibits the reaction [[Benzene affects carnitine metabolic process] which results in decreased abundance of Acetylcarnitine], in Serum (PMID 38866309)
- IGF2BP1 protein inhibits the reaction [[Benzene affects carnitine metabolic process] which results in decreased abundance of linoleoylcarnitine], in Serum (PMID 38866309)
- IGF2BP1 protein inhibits the reaction [[Benzene affects carnitine metabolic process] which results in decreased abundance of octanoylcarnitine], in Serum (PMID 38866309)
- IGF2BP1 protein inhibits the reaction [[Benzene affects carnitine metabolic process] which results in decreased abundance of Palmitoylcarnitine], in Serum (PMID 38866309)
- Benzene promotes the reaction [Formaldehyde results in decreased cell population proliferation], in Erythroid Precursor Cells (PMID 27339418)
- Benzene results in decreased cell population proliferation, in Erythroid Precursor Cells (PMID 27339418)
- Benzene affects cellular iron ion homeostasis, in Bone Marrow Cells (PMID 35661779)
- [Benzene affects cellular iron ion homeostasis] which results in increased abundance of Iron, in Bone Marrow Cells (PMID 35661779)
- Deferoxamine inhibits the reaction [[Benzene affects cellular iron ion homeostasis] which results in increased abundance of Iron], in Bone Marrow Cells (PMID 35661779)
- ferrostatin-1 inhibits the reaction [[Benzene affects cellular iron ion homeostasis] which results in increased abundance of Iron], in Bone Marrow Cells (PMID 35661779)
- Benzene results in increased cellular response to DNA damage stimulus, in Blood Cells (PMID 30567741)
- PPP2R1A protein affects the reaction [Benzene results in increased cellular response to DNA damage stimulus], in Blood Cells (PMID 30567741)
- Benzene results in increased detection of oxidative stress, in Plasma (PMID 35090963)
- Benzene results in increased detection of oxidative stress, in Spleen (PMID 35090963)
- [Benzene results in increased detection of oxidative stress] which results in decreased abundance of Glutathione, in Plasma (PMID 35090963)
- [Benzene results in increased detection of oxidative stress] which results in decreased abundance of Glutathione, in Spleen (PMID 35090963)
- [Benzene results in increased detection of oxidative stress] which results in increased abundance of Malondialdehyde, in Plasma (PMID 35090963)
- [Benzene results in increased detection of oxidative stress] which results in increased abundance of Malondialdehyde, in Spleen (PMID 35090963)
- [Valproic Acid co-treated with coenzyme Q10] inhibits the reaction [[Benzene results in increased detection of oxidative stress] which results in decreased abundance of Glutathione], in Plasma (PMID 35090963)
- [Valproic Acid co-treated with coenzyme Q10] inhibits the reaction [[Benzene results in increased detection of oxidative stress] which results in decreased abundance of Glutathione], in Spleen (PMID 35090963)
- [Valproic Acid co-treated with coenzyme Q10] inhibits the reaction [[Benzene results in increased detection of oxidative stress] which results in increased abundance of Malondialdehyde], in Plasma (PMID 35090963)
- Benzene results in decreased DNA methylation, in Bone Marrow (PMID 26341289)
- [Formaldehyde co-treated with Benzene] results in increased DNA modification, in Granulocyte-Macrophage Progenitor Cells (PMID 28373009)
- [[Formaldehyde co-treated with Benzene] results in increased DNA modification] which results in increased abundance of 8-Hydroxy-2'-Deoxyguanosine, in Granulocyte-Macrophage Progenitor Cells (PMID 28373009)
- Benzene results in increased endothelial cell activation, in Heart, Endothelial Cells (PMID 34718823)
- Benzene results in decreased energy homeostasis, in Body Regions (PMID 33502539)
- Benzene results in decreased erythrocyte differentiation, in Bone Marrow (PMID 30567741)
- PPP2R1A protein affects the reaction [Benzene results in decreased erythrocyte differentiation], in Bone Marrow (PMID 30567741)
- Benzene affects erythrocyte homeostasis, in Blood (PMID 30567741)
- Benzene affects erythrocyte homeostasis, in Erythrocytes (PMID 35092719, 38866309)
- Benzene affects erythrocyte homeostasis, in Bone Marrow (PMID 35661779)
- [Benzene affects hemopoiesis] which affects erythrocyte homeostasis, in Hematopoietic Stem Cells, Erythrocytes (PMID 38866309)
- [Benzene affects hemopoiesis] which affects erythrocyte homeostasis, in Erythrocytes (PMID 38914192)
- Deferoxamine inhibits the reaction [Benzene affects erythrocyte homeostasis], in Bone Marrow (PMID 35661779)
- ferrostatin-1 inhibits the reaction [Benzene affects erythrocyte homeostasis], in Bone Marrow (PMID 35661779)
- IGF2BP1 protein affects the reaction [[Benzene affects hemopoiesis] which affects erythrocyte homeostasis], in Hematopoietic Stem Cells, Erythrocytes (PMID 38866309)
- IGF2BP1 protein inhibits the reaction [Benzene affects erythrocyte homeostasis], in Erythrocytes (PMID 38866309)
- PPP2R1A protein affects the reaction [Benzene affects erythrocyte homeostasis], in Blood (PMID 30567741)
- Benzene results in increased extracellular microvesicle biogenesis, in Endothelial Cells, Cell-Derived Microparticles (PMID 34624356)
- Benzene results in increased extracellular microvesicle biogenesis, in Endothelial Progenitor Cells, Cell-Derived Microparticles (PMID 34624356)
- Benzene results in increased extracellular microvesicle biogenesis, in Lung, Endothelial Cells, Cell-Derived Microparticles (PMID 34624356)
- Benzene results in increased extracellular microvesicle biogenesis, in Blood Platelets, Cell-Derived Microparticles (PMID 34624356)
- Benzene affects fatty acid metabolic process, in Serum (PMID 38866309)
- [Benzene affects fatty acid metabolic process] which results in decreased abundance of Docosahexaenoic Acids, in Serum (PMID 38866309)
- [Benzene affects fatty acid metabolic process] which results in decreased abundance of octanoic acid, in Serum (PMID 38866309)
- IGF2BP1 protein inhibits the reaction [[Benzene affects fatty acid metabolic process] which results in decreased abundance of Docosahexaenoic Acids], in Serum (PMID 38866309)
- IGF2BP1 protein inhibits the reaction [[Benzene affects fatty acid metabolic process] which results in decreased abundance of octanoic acid], in Serum (PMID 38866309)
- Benzene results in increased ferroptosis, in Leukocytes (PMID 35661779)
- Benzene results in increased glial cell projection, in Hypothalamus, Microglia (PMID 37084897)
- Benzene affects glucose homeostasis, in Plasma (PMID 30346588)
- tempol inhibits the reaction [Benzene affects glucose homeostasis], in Plasma (PMID 30346588)
- [Formaldehyde co-treated with Benzene co-treated with Toluene co-treated with Xylenes] results in decreased glutathione biosynthetic process, in Lung (PMID 24733833)
- Benzene affects glutathione metabolic process, in Bone Marrow (PMID 35661779)
- [Benzene affects glutathione metabolic process] which results in decreased abundance of Glutathione, in Bone Marrow (PMID 35661779)
- Deferoxamine inhibits the reaction [[Benzene affects glutathione metabolic process] which results in decreased abundance of Glutathione], in Bone Marrow (PMID 35661779)
- ferrostatin-1 inhibits the reaction [[Benzene affects glutathione metabolic process] which results in decreased abundance of Glutathione], in Bone Marrow (PMID 35661779)
- [Deferoxamine co-treated with Benzene] results in increased glutathione peroxidase activity, in Bone Marrow Cells (PMID 35661779)
- Benzene affects hematopoietic stem cell differentiation, in Bone Marrow, Granulocytes (PMID 35661779)
- Benzene affects hematopoietic stem cell differentiation, in Bone Marrow, Macrophages (PMID 35661779)
- Benzene affects hematopoietic stem cell differentiation, in Bone Marrow, Erythroid Cells (PMID 35661779)
- Benzene affects hematopoietic stem cell differentiation, in Bone Marrow, Megakaryocytes (PMID 35661779)
- Deferoxamine inhibits the reaction [Benzene affects hematopoietic stem cell differentiation], in Bone Marrow, Granulocytes (PMID 35661779)
- ferrostatin-1 inhibits the reaction [Benzene affects hematopoietic stem cell differentiation], in Bone Marrow, Granulocytes (PMID 35661779)
- Benzene affects hematopoietic stem cell proliferation, in Bone Marrow (PMID 30567741)
- PPP2R1A protein affects the reaction [Benzene affects hematopoietic stem cell proliferation], in Bone Marrow (PMID 30567741)
- Benzene results in increased hemoglobin catabolic process, in Blood (PMID 28373009)
- Benzene affects hemoglobin metabolic process, in Leukocytes (PMID 35092719)
- Benzene affects hemoglobin metabolic process, in Blood (PMID 35661779)
- Benzene affects hemopoiesis, in Erythrocytes (PMID 35661779, 38914192)
- Benzene affects hemopoiesis, in Leukocytes (PMID 35661779, 38914192)
- Benzene affects hemopoiesis, in Hematopoietic Stem Cells (PMID 38866309)
- [Benzene affects hemopoiesis] which affects leukocyte homeostasis, in Granulocytes (PMID 38866309)
- [Benzene affects hemopoiesis] which affects leukocyte homeostasis, in Leukocytes (PMID 38914192)
- [Benzene affects hemopoiesis] which results in decreased leukocyte proliferation, in Hematopoietic Stem Cells, Leukocytes (PMID 38866309)
- ferrostatin-1 inhibits the reaction [Benzene affects hemopoiesis], in Leukocytes (PMID 35661779)
- IGF2BP1 protein affects the reaction [[Benzene affects hemopoiesis] which affects leukocyte homeostasis], in Granulocytes (PMID 38866309)
- IGF2BP1 protein inhibits the reaction [[Benzene affects hemopoiesis] which results in decreased leukocyte proliferation], in Hematopoietic Stem Cells, Leukocytes (PMID 38866309)
- Benzene affects homeostasis of number of cells, in Bone Marrow, Granulocytes (PMID 35661779)
- Deferoxamine inhibits the reaction [Benzene affects homeostasis of number of cells], in Bone Marrow, Granulocytes (PMID 35661779)
- ferrostatin-1 inhibits the reaction [Benzene affects homeostasis of number of cells], in Bone Marrow, Granulocytes (PMID 35661779)
- Benzene affects leukocyte homeostasis, in Leukocytes (PMID 35092719, 39842622)
- Benzene affects leukocyte homeostasis, in Blood (PMID 28733890)
- Benzene affects leukocyte homeostasis, in Granulocytes (PMID 38866309)
- IGF2BP1 protein inhibits the reaction [Benzene affects leukocyte homeostasis], in Granulocytes (PMID 38866309)
- Benzene results in decreased leukocyte proliferation, in Blood (PMID 30567741)
- Benzene results in decreased leukocyte proliferation, in Leukocytes (PMID 38866309)
- IGF2BP1 protein inhibits the reaction [Benzene results in decreased leukocyte proliferation], in Leukocytes (PMID 38866309)
- PPP2R1A protein affects the reaction [Benzene results in decreased leukocyte proliferation], in Blood (PMID 30567741)
- XAV939 inhibits the reaction [Benzene results in decreased leukocyte proliferation], in Blood (PMID 30567741)
- Benzene affects lipid catabolic process, in Bone Marrow, Hematopoietic Stem Cells (PMID 35661779)
- [Benzene affects lipid catabolic process] which results in increased abundance of Lipid Peroxides, in Bone Marrow, Hematopoietic Stem Cells (PMID 35661779)
- Deferoxamine inhibits the reaction [[Benzene affects lipid catabolic process] which results in increased abundance of Lipid Peroxides], in Bone Marrow, Hematopoietic Stem Cells (PMID 35661779)
- ferrostatin-1 inhibits the reaction [[Benzene affects lipid catabolic process] which results in increased abundance of Lipid Peroxides], in Bone Marrow, Hematopoietic Stem Cells (PMID 35661779)
- Benzene affects lymphocyte homeostasis, in Lymphocytes (PMID 39842622)
- Benzene results in decreased lymphocyte proliferation, in Blood (PMID 30567741)
- PPP2R1A protein affects the reaction [Benzene results in decreased lymphocyte proliferation], in Blood (PMID 30567741)
- XAV939 inhibits the reaction [Benzene results in decreased lymphocyte proliferation], in Blood (PMID 30567741)
- Benzene results in increased microglial cell proliferation, in Hypothalamus, Microglia (PMID 37084897)
- Benzene results in increased micronucleus organization, in Bone Marrow (PMID 30567741)
- PPP2R1A protein affects the reaction [Benzene results in increased micronucleus organization], in Bone Marrow (PMID 30567741)
- Benzene results in increased mitochondrial depolarization, in Bone Marrow, Hematopoietic Stem Cells, Mitochondria (PMID 35661779)
- ferrostatin-1 inhibits the reaction [Benzene results in increased mitochondrial depolarization], in Bone Marrow, Hematopoietic Stem Cells, Mitochondria (PMID 35661779)
- Benzene affects mitochondrion organization, in Bone Marrow Cells (PMID 35661779)
- Deferoxamine inhibits the reaction [Benzene affects mitochondrion organization], in Bone Marrow Cells (PMID 35661779)
- ferrostatin-1 inhibits the reaction [Benzene affects mitochondrion organization], in Bone Marrow Cells (PMID 35661779)
- Benzene affects myeloid cell homeostasis, in Myeloid Cells (PMID 39842622)
- Benzene results in increased neutrophil extravasation, in Heart, Neutrophils (PMID 34718823)
- Benzene affects neutrophil homeostasis, in Neutrophils (PMID 39842622)
- [Formaldehyde co-treated with Benzene co-treated with Toluene co-treated with Xylenes] results in increased nitric oxide biosynthetic process, in Lung (PMID 24733833)
- Benzene affects oxoacid metabolic process, in Serum (PMID 38866309)
- [Benzene affects oxoacid metabolic process] which results in decreased abundance of alpha-keto-beta-methylvaleric acid, in Serum (PMID 38866309)
- [Benzene affects oxoacid metabolic process] which results in decreased abundance of alpha-ketoisocaproic acid, in Serum (PMID 38866309)
- [Benzene affects oxoacid metabolic process] which results in decreased abundance of alpha-ketoisovalerate, in Serum (PMID 38866309)
- IGF2BP1 protein inhibits the reaction [[Benzene affects oxoacid metabolic process] which results in decreased abundance of alpha-keto-beta-methylvaleric acid], in Serum (PMID 38866309)
- IGF2BP1 protein inhibits the reaction [[Benzene affects oxoacid metabolic process] which results in decreased abundance of alpha-ketoisocaproic acid], in Serum (PMID 38866309)
- IGF2BP1 protein inhibits the reaction [[Benzene affects oxoacid metabolic process] which results in decreased abundance of alpha-ketoisovalerate], in Serum (PMID 38866309)
- Benzene results in increased positive regulation of cell death, in Lymphocytes (PMID 28373009)
- Benzene results in increased positive regulation of cell death, in Monocytes (PMID 28373009)
- Benzene results in increased positive regulation of cell death, in Granulocytes (PMID 28373009)
- Formaldehyde promotes the reaction [Benzene results in increased positive regulation of cell death], in Lymphocytes (PMID 28373009)
- [Formaldehyde co-treated with Benzene] results in increased positive regulation of hematopoietic stem cell proliferation, in Granulocyte-Macrophage Progenitor Cells (PMID 28373009)
- Benzene results in increased positive regulation of insulin secretion, in Insulin-Secreting Cells (PMID 33502539)
- [Formaldehyde co-treated with Benzene] results in decreased positive regulation of multicellular organism growth, in Granulocyte-Macrophage Progenitor Cells (PMID 28373009)
- Benzene results in increased positive regulation of reactive oxygen species biosynthetic process, in Erythroid Precursor Cells (PMID 28373009)
- Formaldehyde promotes the reaction [Benzene results in increased positive regulation of reactive oxygen species biosynthetic process], in Erythroid Precursor Cells (PMID 28373009)
- Benzene results in increased positive regulation of type B pancreatic cell development, in Insulin-Secreting Cells (PMID 33502539)
- [Benzene co-treated with Formaldehyde] results in increased reactive oxygen species biosynthetic process, in Spleen, Cells (PMID 27339418)
- Benzene promotes the reaction [Formaldehyde results in increased reactive oxygen species biosynthetic process], in Bone Marrow Cells (PMID 27339418)
- Benzene results in increased reactive oxygen species biosynthetic process, in Bone Marrow Cells (PMID 27339418)
- Benzene results in increased reactive oxygen species biosynthetic process, in Erythroid Precursor Cells (PMID 27339418)
- Formaldehyde promotes the reaction [Benzene results in increased reactive oxygen species biosynthetic process], in Bone Marrow Cells (PMID 27339418)
- Benzene affects regulation of T cell proliferation, in Spleen, B-Lymphocytes (PMID 35090963)
- Benzene affects regulation of T cell proliferation, in Thymus Gland, T-Lymphocytes (PMID 35090963)
- [Valproic Acid co-treated with coenzyme Q10 co-treated with Benzene] affects regulation of T cell proliferation, in Blood, Leukocytes, Mononuclear (PMID 35090963)
- [Valproic Acid co-treated with coenzyme Q10 co-treated with Benzene] affects regulation of T cell proliferation, in Spleen, B-Lymphocytes (PMID 35090963)
- [Valproic Acid co-treated with coenzyme Q10] inhibits the reaction [Benzene affects regulation of T cell proliferation], in Thymus Gland, T-Lymphocytes (PMID 35090963)
- Benzene results in increased RNA methylation, in Testis (PMID 36306860)
- [Benzene results in increased RNA methylation] which results in increased abundance of N-methyladenosine, in Testis (PMID 36306860)
- shikonin inhibits the reaction [[Benzene results in increased RNA methylation] which results in increased abundance of N-methyladenosine], in Testis (PMID 36306860)
- Benzene inhibits the reaction [Benzene results in decreased spermatogenesis], in Testis (PMID 36306860)
- Benzene results in decreased spermatogenesis, in Testis (PMID 36306860)
- Benzene inhibits the reaction [Benzene results in decreased sperm motility], in Testis (PMID 36306860)
- Benzene results in decreased sperm motility, in Testis (PMID 36306860)
- Benzene results in decreased superoxide dismutase activity, in Plasma (PMID 35090963)
- Benzene results in decreased superoxide dismutase activity, in Spleen (PMID 35090963)
- Benzene results in decreased superoxide dismutase activity, in Thymus Gland (PMID 35090963)
- [Valproic Acid co-treated with coenzyme Q10] inhibits the reaction [Benzene results in decreased superoxide dismutase activity], in Plasma (PMID 35090963)
- [Valproic Acid co-treated with coenzyme Q10] inhibits the reaction [Benzene results in decreased superoxide dismutase activity], in Spleen (PMID 35090963)
- [Valproic Acid co-treated with coenzyme Q10] inhibits the reaction [Benzene results in decreased superoxide dismutase activity], in Thymus Gland (PMID 35090963)
